# The Coxiella Porin P1 (CPP1) Family (TC 1.B.43)

Transporter Classification Database family. Class 1: Channels/Pores; subclass 1.B: β-Barrel Porins. Superfamily: Outer Membrane Pore-forming Protein I (OMPP-I) Superfamily.

Coxiella burnetii is the etiological agent of Q fever, an obligate intracellular Gram-negative γ-proteobacterium. It lives (1) in the phagolysosome and (2) extracellularly and has a cell cycle involving large cell variants (LCV), small cell variants (SCV) and small dense cells (SDC) (Coleman et al., 2004). The major outer membrane protein (MOMP or P1) is expressed in LCVs, down-regulated in SCV and not at all in SDC (Varghees et al., 2002). The purified detergent-extracted protein has porin activity in planar lipid bilayers (Varghees et al., 2002). It consists largely of β-structure.

The reaction catalyzed by porin P1 is:

small molecule (out) small molecule (periplasm)